Bordbar2011_TissueSpecific-Myocyte_MetablicNetwork (BioModels MODEL1111070002): Asparagine metabolism
Organism: Homo sapiens
1 reaction and 3 genes.

1. asparagine synthase (glutamine-hydrolysing), EC 6.3.5.4
   L-Aspartate + ATP + L-Glutamine + H2O → AMP + L-Asparagine + L-Glutamate + H+ + Diphosphate  (cytoplasm)
   Genes: NM_133436.1 or NM_183356.1 or NM_001673.2